Organism: Sulfurimonas denitrificans (strain ATCC 33889 / DSM 1251) (Thiomicrospira denitrificans (strain ATCC 33889 / DSM 1251))

Member: D-alanine--D-alanine ligase, gene ddl (Suden_1208), UniProt Q30R95, EC 6.3.2.4
  2 D-alanine + ATP = D-alanyl-D-alanine + ADP + phosphate + H(+) [RHEA:11224]
  Cofactors: Mg(2+), Mn(2+)
  Location: Cytoplasm
  Function: Cell wall formation.
  Evidence for the pathway: by sequence model
Member: Phospho-N-acetylmuramoyl-pentapeptide-transferase, gene mraY (Suden_1615), UniProt Q30Q39, EC 2.7.8.13
  UDP-N-acetyl-alpha-D-muramoyl-L-alanyl-gamma-D-glutamyl-meso-2,6-diaminopimeloyl-D-alanyl-D-alanine + di-trans,octa-cis-undecaprenyl phosphate = di-trans,octa-cis-undecaprenyl diphospho-N-acetyl-alpha-D-muramoyl-L-alanyl-D-glutamyl-meso-2,6-diaminopimeloyl-D-alanyl-D-alanine + UMP [RHEA:28386]
  Cofactors: Mg(2+)
  Location: Cell inner membrane; Multi-pass membrane protein
  Function: Catalyzes the initial step of the lipid cycle reactions in the biosynthesis of the cell wall peptidoglycan: transfers peptidoglycan precursor phospho-MurNAc-pentapeptide from UDP-MurNAc-pentapeptide onto the lipid carrier undecaprenyl phosphate, yielding undecaprenyl-pyrophosphoryl-MurNAc-pentapeptide, known as lipid I.
  Evidence for the pathway: by sequence model
Member: UDP-N-acetylglucosamine 1-carboxyvinyltransferase, gene murA (Suden_0556), UniProt Q30T46, EC 2.5.1.7
  phosphoenolpyruvate + UDP-N-acetyl-alpha-D-glucosamine = UDP-N-acetyl-3-O-(1-carboxyvinyl)-alpha-D-glucosamine + phosphate [RHEA:18681]
  Location: Cytoplasm
  Function: Cell wall formation. Adds enolpyruvyl to UDP-N-acetylglucosamine.
  Evidence for the pathway: by sequence model
Member: UDP-N-acetylglucosamine--N-acetylmuramyl-(pentapeptide) pyrophosphoryl-undecaprenol N-acetylglucosamine transferase, gene murG (Suden_1807), UniProt Q30PK0, EC 2.4.1.227
  di-trans,octa-cis-undecaprenyl diphospho-N-acetyl-alpha-D-muramoyl-L-alanyl-D-glutamyl-meso-2,6-diaminopimeloyl-D-alanyl-D-alanine + UDP-N-acetyl-alpha-D-glucosamine = di-trans,octa-cis-undecaprenyl diphospho-[N-acetyl-alpha-D-glucosaminyl-(1->4)]-N-acetyl-alpha-D-muramoyl-L-alanyl-D-glutamyl-meso-2,6-diaminopimeloyl-D-alanyl-D-alanine + UDP + H(+) [RHEA:31227]
  Location: Cell inner membrane; Peripheral membrane protein; Cytoplasmic side
  Function: Cell wall formation. Catalyzes the transfer of a GlcNAc subunit on undecaprenyl-pyrophosphoryl-MurNAc-pentapeptide (lipid intermediate I) to form undecaprenyl-pyrophosphoryl-MurNAc-(pentapeptide)GlcNAc (lipid intermediate II).
  Evidence for the pathway: by sequence model

Pathway: peptidoglycan biosynthesis (cell wall biogenesis) in Sulfurimonas denitrificans (strain ATCC 33889 / DSM 1251) (Thiomicrospira denitrificans (strain ATCC 33889 / DSM 1251)).
